Physiome JSim model: EC_SMC_Kapela_Microcirc2009_0

MODEL NUMBER: 0099 MODEL NAME: EC_SMC_Kapela_Microcirc2009 SHORT DESCRIPTION: A mathematical model of vasoreactivity in rat mesenteric arterioles: I. Myoendothelial communication DETAILED DESCRIPTION: To study the effect of myoendothelial communication on vascular reactivity, we integrated detailed mathematical models of Ca2+ dynamics and membrane electrophysiology in arteriolar smooth muscle (SMC) and endothelial (EC) cells. Cells are coupled through the exchange of Ca2+, Cl-, K+, and Na+ ions, inositol 1,4,5-triphosphate (IP3), and the paracrine diffusion of nitric oxide (NO). EC stimulation reduces intracellular Ca2+ ([Ca2+]i) in the SMC by transmitting a hyperpolarizing current carried primarily by K+. The NO-independent endothelium-derived hyperpolarization was abolished in a synergistic-like manner by inhibition of EC SKCa and IKCa channels. During NE stimulation, IP3 diffusing from the SMC induces EC Ca2+ release, which, in turn, moderates SMC depolarization and [Ca2+]i elevation. On the contrary, SMC [Ca2+]i was not affected by EC-derived IP3. Myoendothelial Ca2+ fluxes had no effect in either cell. The EC exerts a stabilizing effect on calcium-induced calcium release-dependent SMC Ca2+ oscillations by increasing the norepinephrine concentration window for oscillations. We conclude that a model based on independent data for subcellular components can capture major features of the integrated vessel behavior. This study provides a tissue-specific approach for analyzing complex signaling mechanisms in the vasculature. Microcirculation (2009) iFirst, 1-25. doi:10.1080/10739680903177539
ADAM KAPELA 1, ANASTASIOS BEZERIANOS 2, AND NIKOLAOS M. TSOUKIAS 1 1-Department of Biomedical Engineering, Florida International University, Miami, Florida, USA; 2-University of Patras, Department of Medical Physics, Patras, Greece
SHORTCOMINGS/GENERAL COMMENTS: - Specific inadequacies or next level steps
KEY WORDS: calcium dynamics, gap junctions, nitric oxide, EDHF, computer simulations, endothelium, arteriol smooth muscle, norepinephrine, vasoreactivity, electrophysiology, NIHMS205708
REFERENCES: Kapela A, Bezerianos A, Tsoukias NM: A mathematical model of vasoreactivity in rat mesenteric arterioles: I. Myoendothelial communication, MICROCIRC 16:8,(694-U69), 2009
Kapela A, Bezerianos A, Tsoukias NM.: A mathematical model of Ca2+ dynamics in rat mesenteric smooth muscle cell: agonist and NO stimulation, J Theor Biol 253:238-260, 2008
Silva HS, Kapela A, Tsoukias NM: A mathematical model of plasma membrane electrophysiology and calcium dynamics in vascular endothelial cells. Am J Physiol Cell Physiol 293:C277-C293, 2007
REVISION HISTORY: Original Author : Kapela, Adam Date: 09/01/10 Revised by : BEJ Date: 11/3/10 Revision: 1) Add formated comments 2) Label plot pages


Rules and equations
- d(G)/dt = (k_aG * (delta_G + rho_rG) * (G_TG - G) - k_dG * G) * 1000
- d(PIP2)/dt = (r_hG + r_rG * 1000) * PIP2 * (-1) - r_rG * gamma_G * IP3 * 1e-12 + r_rG * PIP2_T * 1000
- rho_rG = NE * RS_G / (ksi_G * R_TG * (K_1G + NE * 0.001)) * 0.001
- r_hG = alpha_G * Ca_i / (K_cG + Ca_i) * G * 1000
- d(eQGIP3)/dt = (eQGIP3ss - eQGIP3) / etau_IP3 * 1000
- d(eQNO)/dt = (eQNOss - eQNO) / etauNOS
- d(eCa_b)/dt = ekBon * eCa_i * (eBT - eCa_b) - ekBoff * eCa_b * 1000
- d(eNa_i)/dt = (I_gjNa + eI_Natotm) / (F * evol_i) * (-1000)
- d(eK_i)/dt = (I_gjK + eI_Ktotm) / (F * evol_i) * (-1000)
- d(V_cGMP)/dt = (V_cGMPbar - V_cGMP) / tausGC
- V_cGMPbar = V_cGMPmax * (B5sGC * NO + NO^2 * 1e-06) / (A0sGC + A1sGC * NO * 1e-06 + NO^2 * 1e-12) * 1000
- B5sGC = k2sGC / k3sGC
- d(eCl_i)/dt = (I_gjCl + eI_Cltotm) / (z_Cl * F * evol_i) * (-1000)
- A0sGC = ((k_1sGC + k2sGC) * kDsGC + k_1sGC * k_2sGC) / (k1sGC * k3sGC)
- d(eCa_s)/dt = (eI_IP3R * (-1) + eI_SERCA - eI_ERleak) / (z_Ca * F * evol_s) / (1 + eCSQNbar * eK_CSQN / (eK_CSQN + eCa_s)^2) * 1000
- eI_K_i = eg_maxK_i * edV_i / (1 + exp((edV_i - edVh_i) / ek_K_i))
- eI_KCa = eI_SKCa + eI_IKCa
- eI_SKCa = eGSKCa * eCa_i^5 / (eKh_SKCa^5 + eCa_i^5 * 1e+15) * (eV_m - eE_K) * 1e+15
- eI_IKCa = eGIKCa * eCa_i^4 / (eKh_IKCa^4 + eCa_i^4 * 1e+12) * (eV_m - eE_K) * 1e+12
- eI_CaCC = egCaCC * eCa_i^1.89 / (eCa_i^1.89 + eKmCaCC^1.89 * 2.13796e-06) * (eV_m - eE_Cl)
- eI_VRAC = eg_VRAC * (eV_m - eE_Cl)
- eI_SOC = eI_SOCNa + eI_SOCCa
- eI_SOCCa = {eA_m * ePSOCCa * z_Ca * F * (eCa_i - Ca_o * 1000) * ePoSOC if eV_m = 0; otherwise eA_m * ePSOCCa * z_Ca^2 * F^2 / (R * temp) * eV_m * (eCa_i - Ca_o * exp(eV_m * z_Ca * F / (R * temp) * (-1)) * 1000) / (1 - exp(eV_m * z_Ca * F / (R * temp) * (-1))) * ePoSOC} * 0.001
- eI_SOCNa = {eA_m * ePSOCNa * z_Na * F * (eNa_i - Na_o) * ePoSOC if eV_m = 0; otherwise eA_m * ePSOCNa * z_Na^2 * F^2 / (R * temp) * eV_m * (eNa_i - Na_o * exp(eV_m * z_Na * F / (R * temp) * (-1))) / (1 - exp(eV_m * z_Na * F / (R * temp) * (-1))) * ePoSOC}
- eI_NSC = eI_NSCNa + eI_NSCCa + eI_NSCK
- eI_NSCNa = {eA_m * ePNSCNa * z_Na * F * (eNa_i - Na_o) if eV_m = 0; otherwise eA_m * ePNSCNa * z_Na^2 * F^2 / (R * temp) * eV_m * (eNa_i - Na_o * exp(eV_m * z_Na * F / (R * temp) * (-1))) / (1 - exp(eV_m * z_Na * F / (R * temp) * (-1)))}
- eI_NSCCa = {eA_m * ePNSCCa * z_Ca * F * (eCa_i - Ca_o * 1000) if eV_m = 0; otherwise eA_m * ePNSCCa * z_Ca^2 * F^2 / (R * temp) * eV_m * (eCa_i - Ca_o * exp(eV_m * z_Ca * F / (R * temp) * (-1)) * 1000) / (1 - exp(eV_m * z_Ca * F / (R * temp) * (-1)))} * 0.001
- eI_NSCK = {eA_m * ePNSCK * z_K * F * (eK_i - K_o) if eV_m = 0; otherwise eA_m * ePNSCK * z_K^2 * F^2 / (R * temp) * eV_m * (eK_i - K_o * exp(eV_m * z_K * F / (R * temp) * (-1))) / (1 - exp(eV_m * z_K * F / (R * temp) * (-1)))}
- eE_Ca = RT_F / z_Ca * ln(Ca_o / eCa_i * 1000)
- eE_Na = RT_F / z_Na * ln(Na_o / eNa_i)
- eE_K = RT_F / z_K * ln(K_o / eK_i)
- eI_NaCa = eg_NaCa * (eNa_i^3 * Ca_o * eFi_F - Na_o^3 * eCa_i * eFi_R * 0.001) / (1^4 + ed_NaCa * (Na_o^3 * eCa_i + eNa_i^3 * Ca_o * 1000) * 0.001) / (1 + (eKmNCX / eCa_i * 1000)^1.502)
- eI_NaK = eI_NaKbar * K_o / (K_o + eK_mK) * eNa_i^1.5 / (eNa_i^1.5 + eK_mNa^1.5) * (eV_m + eA_NaK) / (eV_m + eB_NaK)
- eE_Cl = RT_F / z_Cl * ln(Cl_o / eCl_i)
- eg_maxK_i = eG_K_i * K_o^0.5
- edV_i = eV_m - eE_K
- egCaCCbar = egmaxCaCC / (1 + exp((eV_m - eE05CaCC) / esCaCC * (-1)))
- etauCaCC = 386.2 * exp(((eV_m - 19.9) / 88.9)^2 * (-1))
- ePoSOC = 0.25 / (1 + (eCa_s / eKSOCact)^3.2) + eaSOCact
- ePSOCNa = ePSOCNamax / (1 + (Ca_o / eKdSOC)^0.622)
- ePNSCNa = ePNSCNamax / (1 + (Ca_o / eKdNSC)^enNSC)
- eFi_F = exp(egamma * eV_m * F / (R * temp))
- eFi_R = exp((egamma - 1) * eV_m * F / (R * temp))
- eI_NaKCl_Cl = eA_m * eL_cotr * R * temp * z_Cl * F * ln(Na_o / eNa_i * K_o / eK_i * (Cl_o / eCl_i)^2) * (-0.001)
- eI_CaP = eI_CaPbar * eCa_i^1.4 / (eCa_i^1.4 + eK_mCaP^1.4 * 6.30957e-05)
- eI_Catotm = eI_SOCCa - eI_NaCa * 2 + eI_CaP + eI_NSCCa
- eI_IP3R = eI_IP3Rmax * abs(eIP3)^3.8 / (abs(eIP3)^3.8 + eK2IP3R^3.8 * 3.98107e-12) / ((eCa_i / eK3IP3)^3.8 + 1) * (eCa_s - eCa_i * 0.001)
- eI_Natotm = eI_NaKCl_Cl * (-0.5) + eI_SOCNa + eI_NaK * 3 + eI_NaCa * 3 + eI_NSCNa
- eI_Ktotm = eI_NaKCl_Cl * (-0.5) + eI_SKCa + eI_IKCa + eI_K_i + eI_NSCK - eI_NaK * 2
- eI_Cltotm = eI_NaKCl_Cl + eI_VRAC + eI_CaCC
- eI_tot = I_gj + eI_CaCC + eI_VRAC + eI_SOC + eI_KCa + eI_K_i + eI_NaCa + eI_NaK + eI_CaP + eI_NSC
- eQNOss = eCa_i^4.2 / (eCa_i^4.2 + 300^4.2 * 2.51189e-13)
- eI_SERCA = eI_SERCAmax * (eCa_i / (eKh_SERCA + eCa_i * 1000) * 1000)^2
- eI_ERleak = ekERleak * (eCa_s - eCa_i * 0.001)^2
- eA_m = eC_m / 1
- eQGIP3ss = {5.5e-08 if time > 180 and time < 240 or time > 420 and time < 480; otherwise 0}
- I_gjCa = {P_gj * z_Ca * F * (eCa_i - Ca_i) if eV_m = V_m; otherwise P_gj * (eV_m - V_m) * z_Ca^2 * F / RT_F * (Ca_i - eCa_i * exp((eV_m - V_m) * z_Ca / RT_F)) / (1 - exp((eV_m - V_m) * z_Ca / RT_F))} * 1000
- I_gjK = {P_gj * F * (eK_i - K_i) if eV_m = V_m; otherwise P_gj * (eV_m - V_m) * F / RT_F * (K_i - eK_i * exp((eV_m - V_m) / RT_F)) / (1 - exp((eV_m - V_m) / RT_F))} * 1000000
- I_gjNa = {P_gj * F * (eNa_i - Na_i) if eV_m = V_m; otherwise P_gj * (eV_m - V_m) * F / RT_F * (Na_i - eNa_i * exp((eV_m - V_m) / RT_F)) / (1 - exp((eV_m - V_m) / RT_F))} * 1000000
- I_gjCl = {P_gj * z_Cl * F * (eCl_i - Cl_i) if eV_m = V_m; otherwise P_gj * (eV_m - V_m) * z_Cl^2 * F / RT_F * (Cl_i - eCl_i * exp((eV_m - V_m) * z_Cl / RT_F)) / (1 - exp((eV_m - V_m) * z_Cl / RT_F))} * 1000000
- I_gj = I_gjK + I_gjNa + I_gjCa + I_gjCl
- J_IP3ECSMC = p_IP3 * (eIP3 - IP3) * 0.001
- NO = NO_max * eQNOss
- RT_F = R * temp / F
- d(Na_i)/dt = (I_gjNa * (-1) + I_Natotm) / (F * vol_i) * (-1000)
- d(K_i)/dt = (I_gjK * (-1) + I_Ktotm) / (F * vol_i) * (-1000)
- d(Cl_i)/dt = (I_gjCl * (-1) + I_Cltotm) / (z_Cl * F * vol_i) * (-1000)
- NE = {1 if time > 60 and time < 120 or time > 360 and time < 540; otherwise 0}
- d(Ca_i)/dt = (I_gjCa * (-1) + I_Catotm + I_up - I_rel - I_IP3) / (F * vol_Ca) / (1 + S_CMbar * K_d / (K_d + Ca_i * 1000)^2 * 1000000 + B_Fbar * K_dB / (K_dB + Ca_i * 1000)^2 * 1000000) * (-500000)
- d(Ca_u)/dt = (I_up - I_tr - I_IP3) / (F * vol_u) * 500
- d(Ca_r)/dt = (I_tr - I_rel) / (F * vol_r) / (1 + CSQNbar * K_CSQN / (K_CSQN + Ca_r)^2) * 500
- d(cGMP)/dt = (V_cGMP - kpde_cGMP * cGMP * cGMP / (1 + cGMP * 1000) * 1e+12) * 1e-06
- d(IP3)/dt = (r_hG / gamma_G * PIP2 - k_degG * IP3 * 1e-12 + J_IP3ECSMC * 1e-12) * 1e+15
- d(DAG)/dt = (r_hG / gamma_G * PIP2 - k_degG * DAG * 1e-12) * 1e+15
- d(V_m)/dt = 1 / C_m * (I_gj * (-1) + I_Cl + I_SOC + I_VOCC + I_K + I_KCa + I_NaCa + I_NaK + I_CaP + I_NSC + I_KATP) * (-1000)
- A_m = C_m / 1
- E_Ca = RT_F / z_Ca * ln(Ca_o / Ca_i * 1000)
- E_Na = RT_F * ln(Na_o / Na_i)
- E_K = RT_F * ln(K_o / K_i)
- E_Cl = RT_F / z_Cl * ln(Cl_o / Cl_i)
- I_VOCC = {d_L * f_L * P_CaL * A_m * z_Ca * F * (Ca_i - Ca_o * 1000) if V_m = 0; otherwise d_L * f_L * P_CaL * A_m * V_m * (z_Ca * F)^2 / (R * temp) * (Ca_o - Ca_i * exp(V_m * z_Ca / RT_F) * 0.001) / (1 - exp(V_m * z_Ca / RT_F)) * 1000} * 0.001
- d_Lbar = 1 / (1 + exp(V_m / 8.3 * (-1)))
- d(d_L)/dt = (d_Lbar - d_L) / tau_d_L * 1000
- f_Lbar = 1 / (1 + exp((V_m + 42) / 9.1))
- d(f_L)/dt = (f_Lbar - f_L) / tau_f_L * 1000
- tau_d_L = 2.5 * exp(((V_m + 40) / 30)^2 * (-1)) + 1.15
- tau_f_L = 65 * exp(((V_m + 35) / 25)^2 * (-1)) + 45
- I_K = g_K * p_K * (q_1 * 0.45 + q_2 * 0.55) * (V_m - E_K)
- d(p_K)/dt = (p_Kbar - p_K) / tau_p_K * 1000
- d(q_1)/dt = (q_bar - q_1) / 371 * 1000
- R_NO = NO / (NO + 200)
- R_cGMP = cGMP^2 / (cGMP^2 + 1.5^2 * 1e-06)
- I_CaP = 5.37 * Ca_i / (Ca_i + 170 * 0.001)
- I_NaK = Q_10_NaK^((temp - 309.15) / 10) * C_m * I_NaKbar * K_o^1.1 / (K_o^1.1 + K_mK^1.1) * Na_i^1.7 / (Na_i^1.7 + K_mNa^1.7) * (V_m + 150) / (V_m + 200)
- d(q_2)/dt = (q_bar - q_2) / 2884 * 1000
- p_Kbar = 1 / (1 + exp((V_m - V_1_2) / k * (-1)))
- q_bar = 1 / (1 + exp((V_m + 40) / 14))
- tau_p_K = 61.49 * exp(0.0268 * V_m * (-1))
- Po_NSC = Pmin_NSC + (1 - Pmin_NSC) / (1 + exp((V_m - 47.12) / 24.24 * (-1)))
- PCa_NSC = PNa_NSC * 4.54
- I_NaCa = (1 + cGMP / (cGMP + 45 * 0.001) * 0.55) * g_NaCa * (Na_i^3 * Ca_o * Fi_F - Na_o^3 * Ca_i * Fi_R * 0.001) / (1^4 + d_NaCa * (Na_o^3 * Ca_i + Na_i^3 * Ca_o * 1000) * 0.001)
- PK_NSC = PNa_NSC * 1.06
- I_NaKCl_Cl = (1 + 1 * cGMP / (cGMP + 6.4 * 0.001) * 3.5) * A_m * L_cotr * R * temp * z_Cl * F * ln(Na_o / Na_i * K_o / K_i * (Cl_o / Cl_i)^2) * (-0.001)
- I_SOC = I_SOCCa + I_SOCNa
- I_SOCCa = P_SOC * g_SOCCa * (V_m - E_Ca)
- I_SOCNa = P_SOC * g_SOCNa * (V_m - E_Na)
- INa_NSC = {(DAG / (DAG + K_NSC * 0.001) + d_NSCmin) * Po_NSC * PNa_NSC * A_m * F * (Na_i - Na_o) if V_m = 0; otherwise (DAG / (DAG + K_NSC * 0.001) + d_NSCmin) * Po_NSC * PNa_NSC * A_m * V_m * F^2 / (R * temp) * (Na_o - Na_i * exp(V_m / RT_F)) / (1 - exp(V_m / RT_F))}
- ICa_NSC = {d_NSCmin * Po_NSC * PCa_NSC * A_m * z_Ca * F * (Ca_i - Ca_o * 1000) if V_m = 0; otherwise d_NSCmin * Po_NSC * PCa_NSC * A_m * V_m * (z_Ca * F)^2 / (R * temp) * (Ca_o - Ca_i * exp(V_m * z_Ca / RT_F) * 0.001) / (1 - exp(V_m * z_Ca / RT_F)) * 1000} * 0.001
- IK_NSC = {(DAG / (DAG + K_NSC * 0.001) + d_NSCmin) * Po_NSC * PK_NSC * A_m * F * (K_i - K_o) if V_m = 0; otherwise (DAG / (DAG + K_NSC * 0.001) + d_NSCmin) * Po_NSC * PK_NSC * A_m * V_m * F^2 / (R * temp) * (K_o - K_i * exp(V_m / RT_F)) / (1 - exp(V_m / RT_F))}
- I_NSC = ICa_NSC + INa_NSC + IK_NSC
- I_KATP = g_KATP * (V_m - E_K)
- I_KCa = A_m * N_BKCa * i1_KCa * P_KCa * 1e-06
- I_Cl = P_Cl * g_Cl * C_m * (V_m - E_Cl)
- d(R_01)/dt = Kr2 * Ca_i * R_00 + K_r1 * R_11 * 1000 - (K_r2 + Kr1 * Ca_i^2 * 1e-06) * R_01 * 1000
- d(R_10)/dt = (Kr1 * Ca_i^2 * R_00 - (K_r1 + Kr2 * Ca_i * 0.001) * R_10 * 1000000 + K_r2 * R_11 * 1000000) * 0.001
- d(R_11)/dt = Kr2 * Ca_i * R_10 - (K_r1 + K_r2) * R_11 * 1000 + Kr1 * Ca_i^2 * R_01 * 0.001
- i1_KCa = {P_BKCa * F * (K_i - K_o) if V_m = 0; otherwise P_BKCa * V_m * F / RT_F * (K_o - K_i * exp(V_m / RT_F)) / (1 - exp(V_m / RT_F))} * 1000000
- P_KCa = p_f * 0.17 + p_s * 0.83
- d(p_f)/dt = (p_obar - p_f) / tau_pf * 1000
- d(p_s)/dt = (p_obar - p_s) / tau_ps * 1000
- p_obar = 1 / (1 + exp((V_m - V_1_2_KCa) / 18.25 * (-1)))
- V_1_2_KCa = (-41.7) * log10(Ca_i / 1 * 0.001) - 128.2 - dV_1_2_KCa_NO * R_NO - dV_1_2_KCa_cGMP * R_cGMP
- I_up = I_upbar * Ca_i / (Ca_i + K_mup)
- I_upbar = 3.34 * (k_leak + 1)
- R_leak = k_leak * 1.07e-05
- I_rel = (R_10^2 + R_leak) * (Ca_r - Ca_i * 0.001) * F * vol_r / tau_rel * 2
- I_IP3 = I_IP3bar * (IP3 / (IP3 + K_IP3 * 0.001) * Ca_i / (Ca_i + K_actIP3) * h_IP3)^3 * (Ca_u - Ca_i * 0.001) * z_Ca * F * vol_Ca
- d(h_IP3)/dt = k_onIP3 * (K_inhIP3 - (Ca_i + K_inhIP3) * h_IP3)
- A1sGC = ((k1sGC + k3sGC) * kDsGC + (k2sGC + k_2sGC) * k1sGC) / (k1sGC * k3sGC)
- tausGC = {0.23 if V_cGMPbar - V_cGMP = 0 or V_cGMPbar - V_cGMP > 0; otherwise 10}
- Fi_F = exp(gamma * V_m * F / (R * temp))
- Fi_R = exp((gamma - 1) * V_m * F / (R * temp))
- P_SOC = 1 / (1 + Ca_u / K_SOC * 1000)
- alpha_Cl = cGMP^3.3 / (cGMP^3.3 + 6.4^3.3 * 1.25893e-10)
- P_Cl = Ca_i^2 / (Ca_i^2 + 365^2 * 1e-06) * 0.0132 + Ca_i^2 / (Ca_i^2 + (400 * (1 - alpha_Cl * 0.9))^2 * 1e-06) * alpha_Cl
- R_00 = 1 - R_01 - R_10 - R_11
- I_tr = (Ca_u - Ca_r) * F * vol_u / tau_tr * 2
- vol_IP3 = vol_i
- gamma_G = N_Av * vol_IP3
- d(RS_G)/dt = (k_rG * ksi_G * R_TG - (k_rG + k_pG * NE / (K_1G + NE * 0.001) * 1e-06) * RS_G - k_rG * RS_PG) * 1000
- I_Catotm = I_SOCCa + I_VOCC - I_NaCa * 2 + I_CaP + ICa_NSC
- I_Natotm = I_NaKCl_Cl * (-0.5) + I_SOCNa + I_NaK * 3 + I_NaCa * 3 + INa_NSC
- d(RS_PG)/dt = NE * (k_pG * RS_G / (K_1G + NE * 0.001) - k_eG * RS_PG / (K_2G + NE * 0.001) * 1000) * 0.001
- I_Ktotm = I_NaKCl_Cl * (-0.5) + I_K + I_KCa + IK_NSC + I_KATP - I_NaK * 2
- I_Cltotm = I_NaKCl_Cl + I_Cl
- d(eV_m)/dt = 1 / eC_m * eI_tot * (-1000)
- d(egCaCC)/dt = (egCaCCbar - egCaCC) / etauCaCC * 1000
- d(eIP3)/dt = (eQGIP3 - ekDIP3 * eIP3 - J_IP3ECSMC) * 1000

Parameters
g_K = 1.35 nanosiemens; R_01 = 0.0012; PIP2_T = 5e+07; tau_ps = 35.9 ms; ePNSCK = 4.9e-08 cm/s; eK_mNa = 14.52 mM; tau_pf = 0.84 ms; K_o = 5 mM; K_i = 121 mM; alpha_G = 2.781e-08 1/ms; K_d = 260 nM; P_BKCa = 3.9e-13 cm^3/s
C_m = 25 picofarad; eg_VRAC = 0.381 nanosiemens; K_mNa = 22 mM; DAG = 0 mM; I_NaKbar = 2.3083 picoampere/picofarad; V_cGMP = 0 nM/s; g_KATP = 0.067 nanosiemens; z_Na = 1; k_leak = 5; eK3IP3 = 1 uM; RS_G; eK_i = 116 mM
etau_IP3 = 5000 ms; dV_1_2_KCa_cGMP = 76 mV; Ca_u = 0.772 mM; Ca_r = 0.729 mM; eC_m = 14 picofarad; g_NaCa = 0.000487 picoampere; Ca_o = 2 mM; evol_s = 0.335 picoliter; Ca_i = 0.0959 uM; eCa_s = 3.3 mM; I_IP3bar = 0.00288 1/ms; evol_i = 1.173 picoliter
egCaCC nanosiemens; egamma = 0.4834; h_IP3; K_IP3 = 0.12 uM; eCa_i = 0.131 uM; eCa_b mM; vol_Ca = 0.7 picoliter; RS_PG = 0; Q_10_NaK = 1.87; eKh_SKCa = 237.1 nM; ekERleak = 0.0176 picoampere/mM^2; vol_u = 0.07 picoliter
S_CMbar = 0.1 mM; vol_r = 0.007 picoliter; z_K = 1; eG_K_i = 0.1423 nanosiemens/mM^.5; vol_i = 1 picoliter; gamma = 0.45; eL_cotr = 3.2e-09 mmol^2/(J*s*cm^2); NO_max = 380 nM; K_r2 = 0.084 1/ms; K_r1 = 0.0076 1/ms; IP3 = 0 mM; ePSOCNamax = 3.946e-07 cm/s
kpde_cGMP = 6.95e-05 1/ms; f_L; V_m = -52.7 mV; k_1sGC = 0.015 1/ms; k_rG = 1.75e-07 1/ms; eIP3 = 0 mM; ed_NaCa = 0.0003043; eCSQNbar = 15 mM; eQNO; delta_G = 0; esCaCC = 132 mV; eV_m = -49.8 mV
B_Fbar = 0.1 mM; enNSC = 1.6; N_BKCa = 6.6e+06 1/cm^2; g_SOCNa = 0.0575 nanosiemens; temp = 293 K; k1sGC = 2000 1/mM/ms; Cl_o = 129 mM; Kr2 = 1.05 1/(mM*ms); Kr1 = 2500 1/(mM^2*ms); Cl_i = 42 mM; V_cGMPmax = 1.26e-07 mM/ms; K_CSQN = 0.8 mM
k_pG = 0 1/s; kDsGC = 0.0004 1/ms; eCl_i = 46.3 mM; P_gj = 1.41e-12 cm^3/s; K_mK = 1.6 mM; eKdSOC = 0.0002 mM; r_rG = 1.5e-05 1/ms; ksi_G = 0.85; ePNSCCa = 2.4e-08 cm/s; ePNSCNamax = 5.34e-08 cm/s; eK_mK = 1.32 mM; ePSOCCa = 1.15e-07 cm/s
edVh_i = 39.42 mV; k_2sGC = 1e-07 1/ms; eGSKCa = 0.62 nanosiemens; etauNOS = 2 s; dV_1_2_KCa_NO = 46.3 mV; CSQNbar = 15 mM; eI_NaKbar = 20.2 picoampere; K_mup = 1 uM; eI_SERCAmax = 0.88 picoampere; eE05CaCC = 662 mV; eKdNSC = 1.1 mM; g_Cl = 0.23 nanosiemens/picofarad
q_2; q_1; k2sGC = 6.4e-06 1/ms; R_TG = 20000; z_Cl = -1; z_Ca = 2; eKmNCX = 0.5016 mM; d_NaCa = 0.0003; kDact_deactsGC = 0.0001 1/ms; cGMP = 0 mM; K_actIP3 = 0.17 uM; eKh_IKCa = 740 nM
Pmin_NSC = 0.4344; N_Av = 6.022e+23 1/mol; ekDIP3 = 0.002 1/ms; p_IP3 = 0.05 1/s; P_CaL = 1.88e-05 cm/s; egmaxCaCC = 37.4 nanosiemens; evol_ca = 0.912 picoliter; k_degG = 0.00125 1/ms; eaSOCact = 0.083; K_SOC = 0.1 uM; eKh_SERCA = 150 nM; k3sGC = 4.2 1/mM/ms
eBT = 0.12 mM; p_s; p_f; ekBon = 100 1/(mM*ms); ek_K_i = 7.084 mV; ekBoff = 0.3 1/ms; p_K; eB_NaK = 300 mV; K_NSC = 3 uM; d_L; L_cotr = 1.79e-11 mmol^2/(J*s*cm^2); K_dB = 530 nM
G_TG = 100000; K_inhIP3 = 0.1 uM; k_onIP3 = 1.4 1/(mM*ms); K_2G = 0.2 mM; g_SOCCa = 0.0083 nanosiemens; K_cG = 0.4 uM; eK_CSQN = 0.8 mM; k_eG = 6e-06 1/ms; eI_CaPbar = 2.67 picoampere; eA_NaK = 135.1 mV; K_1G = 0.01 mM; eKSOCact = 0.47 mM
eK2IP3R = 1.6 uM; eGIKCa = 1.72 nanosiemens; k_dG = 0.0015 1/ms; tau_tr = 1000 ms; k = 15 mV; V_1_2 = -11 mV; eQGIP3 = 0 mM/ms; eKmCaCC = 287 nM; Na_o = 140 mM; eg_NaCa = 1.99 picoampere; R = 8341 millijoule/(mol*K); eK_mCaP = 260 nM
Na_i = 9.39 mM; eI_IP3Rmax = 4.67e+06 picoampere/mM; G = 0; F = 96487 coulomb/mol; eNa_i = 18.7 mM; d_NSCmin = 0.0244; PIP2; enNCX = 1.502; tau_rel = 0.0333 ms; R_11 = 3.62e-06; R_10 = 0.003; k_aG = 0.00017 1/ms
PNa_NSC = 5.11e-07 cm/s

Initial assignments
- PIP2 = PIP2_T
- eQNO = eCa_i^4.2 / (eCa_i^4.2 + 300^4.2 * 2.51189e-13)
- eCa_b = ekBon * eCa_i / (ekBon * eCa_i + ekBoff * 1000) * eBT
- d_L = 1 / (1 + exp(V_m / 8.3 * (-1)))
- f_L = 1 / (1 + exp((V_m + 42) / 9.1))
- p_K = 1 / (1 + exp((V_m - V_1_2) / k * (-1)))
- q_1 = 1 / (1 + exp((V_m + 40) / 14))
- q_2 = q_1
- p_f = 1 / (1 + exp((V_m - (41.7 * log10(Ca_i / 1 * 0.001) * (-1) - 128.2)) / 18.25 * (-1)))
- p_s = p_f
- h_IP3 = K_inhIP3 / (Ca_i + K_inhIP3)
- RS_G = R_TG * ksi_G
- egCaCC = egmaxCaCC / (1 + exp((eV_m - eE05CaCC) / esCaCC * (-1)))